Drug: Noberastine (USAN/INN)
KEGG drug D05196

[Properties]
  Formula: C17H21N5O
  Exact mass: 311.1746
  Mol weight: 311.38

[Efficacy]
  Antihistaminic, H1 receptor antagonist

[Targets]
  HRH1

[Pathways of the targets]
  Neuroactive ligand-receptor interaction (hsa04080)
  Inflammatory mediator regulation of TRP channels (hsa04750)

[Interactions]
  Drug interaction

[Class]
  Anti-allergic agent
  DG01557  Histamine receptor antagonist
  DG01482  Histamine receptor H1 antagonist

[Classification]
  Drug groups > Anti-allergic agent > DG01557  Histamine receptor antagonist > DG01482  Histamine receptor H1 antagonist
  Target-based classification of drugs > G Protein-coupled receptors > Rhodopsin family > Histamine > HRH1

[Cross-references]
  CAS: 110588-56-2
  PubChem: 47206915
  LigandBox: D05196
